Organism: Solanum lycopersicum
Source: GreenCells
Tissue: shoot apex

Published markers (20):
- LOC101243900 (aluminum-activated malate transporter 12-like):  -
- LOC101244996 (transcription factor FAMA):  -
- LOC101250661 (dof zinc finger protein DOF5.3):  -
- LOC101252737 (dof zinc finger protein DOF5.7):  -
- LOC101253245 (myb-related protein 306-like):  -
- LOC101253547 (dof zinc finger protein DOF1.7):  -
- LOC101253907 (myb-related protein 306-like):  -
- LOC101257304 (aluminum-activated malate transporter 10):  -
- LOC101263619 (dof zinc finger protein DOF5.4):  -
- LOC101264168 (myb-related protein 306-like):  -
- LOC101264779 (transcription factor bHLH96-like):  -
- LOC101267793 (myb-related protein 306):  -
- Solyc04g072490.4:  -
- Solyc04g074810.4:  -
- Solyc05g053660.3:  -
- Solyc06g053970.4:  -
- Solyc08g006990.3:  -
- Solyc10g011830.1:  -
- Solyc11g068970.2:  -
- Solyc12g010720.1:  -

Cell type: Guard cells, shoot apex
